Systematic review and meta-analysis of bidirectional effect of arsenic on ERK signaling pathway
A systematic review and meta-analysis of bidirectional effect of arsenic on ERK signaling pathway. Dongjie Li, et al. Mol Med Rep. 2018 Mar;17(3):4422-4432. PMC5802217, F7

The ERK signaling pathway. (A) shows that high doses of arsenic for a short period of time enhances Ras, Raf, MEK and ERK phosphorylation in normal cells, thereby the activated ERK translocates from cytoplasm into nucleus, increases levels of Bax protein, decreases levels of Bcl-2 protein and cleaves caspase-3, contributing to cell apoptosis. (B) indicates that, in cancer cells, low dose arsenic intervention for long period of time suppresses phosphorylation of Ras, Raf, MEK and ERK, blocking ERK translocation from cytoplasm into nucleus, thereby increases levels of Bax protein, decreases levels of Bcl-2 protein and cleaves caspase-3, contributing to cell apoptosis. ERK, extracellular signal-regulated MAP kinases; MEK, mitogen-induced extracellular kinase; p-ERK, phosphorylated extracellular signal-regulated kinase; Raf, serine/threonine-specific protein kinases; Bcl-2, B-cell lymphoma/leukemia-2 protein; Bax, Bcl-associated X protein; caspase-3, cysteinyl aspartate-specific protease-3; RTKs, receptor tyrosine kinases.
